Organism: Bos taurus
Type: enzyme
General function: Involved in glutathione transferase activity

## Associated metabolites
Glutathione

Protein: 4-HYDROXYNONENAL metabolizing glutathione S-transferase (UniProt Q9TQX5, BMDBP01262)